B-cell receptor pathway, which may be dysregulated in TNBC
Molecular mechanism of triple-negative breast cancer-associated BRCA1 and the identification of signaling pathways. Feng Qi, et al. Oncol Lett. 2019 Mar;17(3):2905-2914. PMC6365902, F1

B-cell receptor pathway, which may be dysregulated in TNBC. Red boxes indicate upregulated genes, purple boxes indicate no differentially expressed genes. TNBC, triple negative breast cancer.

Candidate Homo sapiens genes, from OCR of the figure and alias matching: CD72, SYK, BCR, LYN, BLNK, BTK, GRB2, BCL10, CD19
